PFN1: innate immunity interactions
Curated in InnateDB. Organism: Homo sapiens.

CMA1 cleaves PFN1 (protein cleavage; CMA1 as enzyme, PFN1 as enzyme). protease assay, PMID 11751973